A compound

## Properties
- Formula: C16H14O5
- Exact mass: 286.0841
- Mol weight: 286.2794

## Classification
- Lipids > PK  Polyketides > PK12 Flavonoids > PK1207 Pterocarpans
- Phytochemical compounds > Flavonoids > Isoflavonoids > Pterocarpans

This compound is (-)-Nissolin.
KEGG compound C10508

## Cross-references
- CAS: 73340-42-8
- PubChem: 12691
- ChEBI: 105
- LIPIDMAPS: LMPK12070051
- KNApSAcK: C00002552
- 3DMET: B03911
- NIKKAJI: J2.773.267D
